L-tyrosine biosynthesis in Staphylococcus aureus (strain NCTC 8325 / PS 47)

Class: Amino-acid biosynthesis

Sub-pathway: (4-hydroxyphenyl)pyruvate from prephenate (NAD(+) route)
Step 1 of 1: Prephenate dehydrogenase, gene tyrA (SAOUHSC_01364), UniProt Q2FYS1, EC 1.3.1.12
  prephenate + NAD(+) = 3-(4-hydroxyphenyl)pyruvate + CO2 + NADH [RHEA:13869]
